Curated chemical-gene interactions, Comparative Toxicogenomics Database (part 6 of 20)
Organism: Homo sapiens

- the compound promotes the reaction [RORA protein binds to ELL gene] (PMID 28238834)
- the compound promotes the reaction [RORA protein binds to ELMO1 gene] (PMID 28238834)
- the compound promotes the reaction [RORA protein binds to ELMO2 gene] (PMID 28238834)
- the compound promotes the reaction [RORA protein binds to ELMOD1 gene] (PMID 28238834)
- the compound promotes the reaction [RORA protein binds to ELOA2 gene] (PMID 28238834)
- the compound promotes the reaction [RORA protein binds to ELOB gene] (PMID 28238834)
- the compound promotes the reaction [RORA protein binds to ELOVL1 gene] (PMID 28238834)
- the compound promotes the reaction [RORA protein binds to ELOVL3 gene] (PMID 28238834)
- the compound promotes the reaction [RORA protein binds to ELOVL4 gene] (PMID 28238834)
- the compound promotes the reaction [RORA protein binds to ELOVL5 gene] (PMID 28238834)
- the compound promotes the reaction [RORA protein binds to ELOVL6 gene] (PMID 28238834)
- the compound promotes the reaction [RORA protein binds to ELTD1 gene] (PMID 28238834)
- the compound promotes the reaction [RORA protein binds to EME1 gene] (PMID 28238834)
- the compound promotes the reaction [RORA protein binds to EMID1 gene] (PMID 28238834)
- the compound promotes the reaction [RORA protein binds to EML3 gene] (PMID 28238834)
- the compound promotes the reaction [RORA protein binds to EML4 gene] (PMID 28238834)
- the compound promotes the reaction [RORA protein binds to EML5 gene] (PMID 28238834)
- the compound promotes the reaction [RORA protein binds to EMR3 gene] (PMID 28238834)
- the compound promotes the reaction [RORA protein binds to EMX1 gene] (PMID 28238834)
- the compound promotes the reaction [RORA protein binds to ENAH gene] (PMID 28238834)
- the compound promotes the reaction [RORA protein binds to ENDOD1 gene] (PMID 28238834)
- the compound promotes the reaction [RORA protein binds to ENDOU gene] (PMID 28238834)
- the compound promotes the reaction [RORA protein binds to ENHO gene] (PMID 28238834)
- the compound promotes the reaction [RORA protein binds to ENO1 gene] (PMID 28238834)
- the compound promotes the reaction [RORA protein binds to ENPEP gene] (PMID 28238834)
- the compound promotes the reaction [RORA protein binds to ENPP2 gene] (PMID 28238834)
- the compound promotes the reaction [RORA protein binds to ENPP3 gene] (PMID 28238834)
- the compound promotes the reaction [RORA protein binds to ENTPD2 gene] (PMID 28238834)
- the compound promotes the reaction [RORA protein binds to ENTPD3 gene] (PMID 28238834)
- the compound promotes the reaction [RORA protein binds to EOMES gene] (PMID 28238834)
- the compound promotes the reaction [RORA protein binds to EP400P1 gene] (PMID 28238834)
- the compound promotes the reaction [RORA protein binds to EPB41 gene] (PMID 28238834)
- the compound promotes the reaction [RORA protein binds to EPB41L2 gene] (PMID 28238834)
- the compound promotes the reaction [RORA protein binds to EPB41L3 gene] (PMID 28238834)
- the compound promotes the reaction [RORA protein binds to EPB41L4A gene] (PMID 28238834)
- the compound promotes the reaction [RORA protein binds to EPB41L4A-AS1 gene] (PMID 28238834)
- the compound promotes the reaction [RORA protein binds to EPB41L4B gene] (PMID 28238834)
- the compound promotes the reaction [RORA protein binds to EPB42 gene] (PMID 28238834)
- the compound promotes the reaction [RORA protein binds to EPC1 gene] (PMID 28238834)
- the compound promotes the reaction [RORA protein binds to EPC2 gene] (PMID 28238834)
- the compound promotes the reaction [RORA protein binds to EPHA1 gene] (PMID 28238834)
- the compound promotes the reaction [RORA protein binds to EPHA10 gene] (PMID 28238834)
- the compound promotes the reaction [RORA protein binds to EPHA4 gene] (PMID 28238834)
- the compound promotes the reaction [RORA protein binds to EPHA6 gene] (PMID 28238834)
- the compound promotes the reaction [RORA protein binds to EPHA7 gene] (PMID 28238834)
- the compound promotes the reaction [RORA protein binds to EPHA8 gene] (PMID 28238834)
- the compound promotes the reaction [RORA protein binds to EPHB2 gene] (PMID 28238834)
- the compound promotes the reaction [RORA protein binds to EPHX1 gene] (PMID 28238834)
- the compound promotes the reaction [RORA protein binds to EPHX2 gene] (PMID 28238834)
- the compound promotes the reaction [RORA protein binds to EPM2A gene] (PMID 28238834)
- the compound promotes the reaction [RORA protein binds to EPM2AIP1 gene] (PMID 28238834)
- the compound promotes the reaction [RORA protein binds to EPN1 gene] (PMID 28238834)
- the compound promotes the reaction [RORA protein binds to EPN2 gene] (PMID 28238834)
- the compound promotes the reaction [RORA protein binds to EPN3 gene] (PMID 28238834)
- the compound promotes the reaction [RORA protein binds to EPPIN gene] (PMID 28238834)
- the compound promotes the reaction [RORA protein binds to EPS15 gene] (PMID 28238834)
- the compound promotes the reaction [RORA protein binds to EPS8 gene] (PMID 28238834)
- the compound promotes the reaction [RORA protein binds to EPS8L1 gene] (PMID 28238834)
- the compound promotes the reaction [RORA protein binds to EPYC gene] (PMID 28238834)
- the compound promotes the reaction [RORA protein binds to ERAL1 gene] (PMID 28238834)
- the compound promotes the reaction [RORA protein binds to ERAP1 gene] (PMID 28238834)
- the compound promotes the reaction [RORA protein binds to ERAS gene] (PMID 28238834)
- the compound promotes the reaction [RORA protein binds to ERBB2 gene] (PMID 28238834)
- the compound promotes the reaction [RORA protein binds to ERBB4 gene] (PMID 28238834)
- the compound promotes the reaction [RORA protein binds to ERC1 gene] (PMID 28238834)
- the compound promotes the reaction [RORA protein binds to ERC2 gene] (PMID 28238834)
- the compound promotes the reaction [RORA protein binds to EREG gene] (PMID 28238834)
- the compound promotes the reaction [RORA protein binds to ERGIC1 gene] (PMID 28238834)
- the compound promotes the reaction [RORA protein binds to ERI3 gene] (PMID 28238834)
- the compound promotes the reaction [RORA protein binds to ERLIN1 gene] (PMID 28238834)
- the compound promotes the reaction [RORA protein binds to ERMAP gene] (PMID 28238834)
- the compound promotes the reaction [RORA protein binds to ERN1 gene] (PMID 28238834)
- the compound promotes the reaction [RORA protein binds to ERN2 gene] (PMID 28238834)
- the compound promotes the reaction [RORA protein binds to ERP44 gene] (PMID 28238834)
- the compound promotes the reaction [RORA protein binds to ERV3 gene] (PMID 28238834)
- the compound promotes the reaction [RORA protein binds to ESAM gene] (PMID 28238834)
- the compound promotes the reaction [RORA protein binds to ESM1 gene] (PMID 28238834)
- the compound promotes the reaction [RORA protein binds to ESPN gene] (PMID 28238834)
- the compound promotes the reaction [RORA protein binds to ESR2 gene] (PMID 28238834)
- the compound promotes the reaction [RORA protein binds to ESRRG gene] (PMID 28238834)
- the compound promotes the reaction [RORA protein binds to ESYT1 gene] (PMID 28238834)
- the compound promotes the reaction [RORA protein binds to ESYT2 gene] (PMID 28238834)
- the compound promotes the reaction [RORA protein binds to ETFB gene] (PMID 28238834)
- the compound promotes the reaction [RORA protein binds to ETHE1 gene] (PMID 28238834)
- the compound promotes the reaction [RORA protein binds to ETNK1 gene] (PMID 28238834)
- the compound promotes the reaction [RORA protein binds to ETNPPL gene] (PMID 28238834)
- the compound promotes the reaction [RORA protein binds to ETS1 gene] (PMID 28238834)
- the compound promotes the reaction [RORA protein binds to ETV1 gene] (PMID 28238834)
- the compound promotes the reaction [RORA protein binds to ETV2 gene] (PMID 28238834)
- the compound promotes the reaction [RORA protein binds to ETV3 gene] (PMID 28238834)
- the compound promotes the reaction [RORA protein binds to ETV5 gene] (PMID 28238834)
- the compound promotes the reaction [RORA protein binds to ETV7 gene] (PMID 28238834)
- the compound promotes the reaction [RORA protein binds to EVI5 gene] (PMID 28238834)
- the compound promotes the reaction [RORA protein binds to EVL gene] (PMID 28238834)
- the compound promotes the reaction [RORA protein binds to EWSAT1 gene] (PMID 28238834)
- the compound promotes the reaction [RORA protein binds to EXOC3L2 gene] (PMID 28238834)
- the compound promotes the reaction [RORA protein binds to EXOC5 gene] (PMID 28238834)
- the compound promotes the reaction [RORA protein binds to EXOC6B gene] (PMID 28238834)
- the compound promotes the reaction [RORA protein binds to EXOC7 gene] (PMID 28238834)
- the compound promotes the reaction [RORA protein binds to EXOC8 gene] (PMID 28238834)
- the compound promotes the reaction [RORA protein binds to EXOG gene] (PMID 28238834)
- the compound promotes the reaction [RORA protein binds to EXOSC10 gene] (PMID 28238834)
- the compound promotes the reaction [RORA protein binds to EXOSC2 gene] (PMID 28238834)
- the compound promotes the reaction [RORA protein binds to EXOSC3 gene] (PMID 28238834)
- the compound promotes the reaction [RORA protein binds to EXOSC5 gene] (PMID 28238834)
- the compound promotes the reaction [RORA protein binds to EXOSC7 gene] (PMID 28238834)
- the compound promotes the reaction [RORA protein binds to EXOSC9 gene] (PMID 28238834)
- the compound promotes the reaction [RORA protein binds to EXPH5 gene] (PMID 28238834)
- the compound promotes the reaction [RORA protein binds to EXT1 gene] (PMID 28238834)
- the compound promotes the reaction [RORA protein binds to EXT2 gene] (PMID 28238834)
- the compound promotes the reaction [RORA protein binds to EXTL1 gene] (PMID 28238834)
- the compound promotes the reaction [RORA protein binds to EXTL2 gene] (PMID 28238834)
- the compound promotes the reaction [RORA protein binds to EXTL3 gene] (PMID 28238834)
- the compound promotes the reaction [RORA protein binds to EYA1 gene] (PMID 28238834)
- the compound promotes the reaction [RORA protein binds to EYA2 gene] (PMID 28238834)
- the compound promotes the reaction [RORA protein binds to EYA4 gene] (PMID 28238834)
- the compound promotes the reaction [RORA protein binds to EZH2 gene] (PMID 28238834)
- the compound promotes the reaction [RORA protein binds to EZR gene] (PMID 28238834)
- the compound promotes the reaction [RORA protein binds to F11R gene] (PMID 28238834)
- the compound promotes the reaction [RORA protein binds to F12 gene] (PMID 28238834)
- the compound promotes the reaction [RORA protein binds to F13A1 gene] (PMID 28238834)
- the compound promotes the reaction [RORA protein binds to F2RL2 gene] (PMID 28238834)
- the compound promotes the reaction [RORA protein binds to F3 gene] (PMID 28238834)
- the compound promotes the reaction [RORA protein binds to F5 gene] (PMID 28238834)
- the compound promotes the reaction [RORA protein binds to F8A1 gene] (PMID 28238834)
- the compound promotes the reaction [RORA protein binds to F9 gene] (PMID 28238834)
- the compound promotes the reaction [RORA protein binds to FABP3 gene] (PMID 28238834)
- the compound promotes the reaction [RORA protein binds to FABP5 gene] (PMID 28238834)
- the compound promotes the reaction [RORA protein binds to FABP5P3 gene] (PMID 28238834)
- the compound promotes the reaction [RORA protein binds to FADS1 gene] (PMID 28238834)
- the compound promotes the reaction [RORA protein binds to FAH gene] (PMID 28238834)
- the compound promotes the reaction [RORA protein binds to FAIM gene] (PMID 28238834)
- the compound promotes the reaction [RORA protein binds to FAM103A1 gene] (PMID 28238834)
- the compound promotes the reaction [RORA protein binds to FAM105B gene] (PMID 28238834)
- the compound promotes the reaction [RORA protein binds to FAM106A gene] (PMID 28238834)
- the compound promotes the reaction [RORA protein binds to FAM107B gene] (PMID 28238834)
- the compound promotes the reaction [RORA protein binds to FAM109A gene] (PMID 28238834)
- the compound promotes the reaction [RORA protein binds to FAM109B gene] (PMID 28238834)
- the compound promotes the reaction [RORA protein binds to FAM13A gene] (PMID 28238834)
- the compound promotes the reaction [RORA protein binds to FAM156A gene] (PMID 28238834)
- the compound promotes the reaction [RORA protein binds to FAM180A gene] (PMID 28238834)
- the compound promotes the reaction [RORA protein binds to FAM20A gene] (PMID 28238834)
- the compound promotes the reaction [RORA protein binds to FAM20B gene] (PMID 28238834)
- the compound promotes the reaction [RORA protein binds to FAM215A gene] (PMID 28238834)
- the compound promotes the reaction [RORA protein binds to FAM21C gene] (PMID 28238834)
- the compound promotes the reaction [RORA protein binds to FAM3B gene] (PMID 28238834)
- the compound promotes the reaction [RORA protein binds to FAM3D gene] (PMID 28238834)
- the compound promotes the reaction [RORA protein binds to FAM46B gene] (PMID 28238834)
- the compound promotes the reaction [RORA protein binds to FAM47A gene] (PMID 28238834)
- the compound promotes the reaction [RORA protein binds to FAM49B gene] (PMID 28238834)
- the compound promotes the reaction [RORA protein binds to FAM55A gene] (PMID 28238834)
- the compound promotes the reaction [RORA protein binds to FAM60A gene] (PMID 28238834)
- the compound promotes the reaction [RORA protein binds to FAM72A gene] (PMID 28238834)
- the compound promotes the reaction [RORA protein binds to FAM76B gene] (PMID 28238834)
- the compound promotes the reaction [RORA protein binds to FAM81A gene] (PMID 28238834)
- the compound promotes the reaction [RORA protein binds to FAM83A gene] (PMID 28238834)
- the compound promotes the reaction [RORA protein binds to FAM83D gene] (PMID 28238834)
- the compound promotes the reaction [RORA protein binds to FAM83F gene] (PMID 28238834)
- the compound promotes the reaction [RORA protein binds to FAM84B gene] (PMID 28238834)
- the compound promotes the reaction [RORA protein binds to FAM91A1 gene] (PMID 28238834)
- the compound promotes the reaction [RORA protein binds to FAM96A gene] (PMID 28238834)
- the compound promotes the reaction [RORA protein binds to FAM96B gene] (PMID 28238834)
- the compound promotes the reaction [RORA protein binds to FAM98B gene] (PMID 28238834)
- the compound promotes the reaction [RORA protein binds to FAM98C gene] (PMID 28238834)
- the compound promotes the reaction [RORA protein binds to FAM9B gene] (PMID 28238834)
- the compound promotes the reaction [RORA protein binds to FAM9C gene] (PMID 28238834)
- the compound promotes the reaction [RORA protein binds to FANCC gene] (PMID 28238834)
- the compound promotes the reaction [RORA protein binds to FANCG gene] (PMID 28238834)
- the compound promotes the reaction [RORA protein binds to FANCL gene] (PMID 28238834)
- the compound promotes the reaction [RORA protein binds to FANK1 gene] (PMID 28238834)
- the compound promotes the reaction [RORA protein binds to FAP gene] (PMID 28238834)
- the compound promotes the reaction [RORA protein binds to FAR2 gene] (PMID 28238834)
- the compound promotes the reaction [RORA protein binds to FARP1 gene] (PMID 28238834)
- the compound promotes the reaction [RORA protein binds to FARP2 gene] (PMID 28238834)
- the compound promotes the reaction [RORA protein binds to FARS2 gene] (PMID 28238834)
- the compound promotes the reaction [RORA protein binds to FAS gene] (PMID 28238834)
- the compound promotes the reaction [RORA protein binds to FAT2 gene] (PMID 28238834)
- the compound promotes the reaction [RORA protein binds to FATE1 gene] (PMID 28238834)
- the compound promotes the reaction [RORA protein binds to FAU gene] (PMID 28238834)
- the compound promotes the reaction [RORA protein binds to FBLIM1 gene] (PMID 28238834)
- the compound promotes the reaction [RORA protein binds to FBN1 gene] (PMID 28238834)
- the compound promotes the reaction [RORA protein binds to FBP2 gene] (PMID 28238834)
- the compound promotes the reaction [RORA protein binds to FBRS gene] (PMID 28238834)
- the compound promotes the reaction [RORA protein binds to FBXL13 gene] (PMID 28238834)
- the compound promotes the reaction [RORA protein binds to FBXL14 gene] (PMID 28238834)
- the compound promotes the reaction [RORA protein binds to FBXL2 gene] (PMID 28238834)
- the compound promotes the reaction [RORA protein binds to FBXL20 gene] (PMID 28238834)
- the compound promotes the reaction [RORA protein binds to FBXL21 gene] (PMID 28238834)
- the compound promotes the reaction [RORA protein binds to FBXL22 gene] (PMID 28238834)
- the compound promotes the reaction [RORA protein binds to FBXL5 gene] (PMID 28238834)
- the compound promotes the reaction [RORA protein binds to FBXL7 gene] (PMID 28238834)
- the compound promotes the reaction [RORA protein binds to FBXL8 gene] (PMID 28238834)
- the compound promotes the reaction [RORA protein binds to FBXL9P gene] (PMID 28238834)
- the compound promotes the reaction [RORA protein binds to FBXO15 gene] (PMID 28238834)
- the compound promotes the reaction [RORA protein binds to FBXO17 gene] (PMID 28238834)
- the compound promotes the reaction [RORA protein binds to FBXO18 gene] (PMID 28238834)
- the compound promotes the reaction [RORA protein binds to FBXO21 gene] (PMID 28238834)
- the compound promotes the reaction [RORA protein binds to FBXO31 gene] (PMID 28238834)
- the compound promotes the reaction [RORA protein binds to FBXO32 gene] (PMID 28238834)
- the compound promotes the reaction [RORA protein binds to FBXO38 gene] (PMID 28238834)
- the compound promotes the reaction [RORA protein binds to FBXO4 gene] (PMID 28238834)
- the compound promotes the reaction [RORA protein binds to FBXO40 gene] (PMID 28238834)
- the compound promotes the reaction [RORA protein binds to FBXO46 gene] (PMID 28238834)
- the compound promotes the reaction [RORA protein binds to FBXO47 gene] (PMID 28238834)
- the compound promotes the reaction [RORA protein binds to FBXO7 gene] (PMID 28238834)
- the compound promotes the reaction [RORA protein binds to FBXO9 gene] (PMID 28238834)
- the compound promotes the reaction [RORA protein binds to FBXW10 gene] (PMID 28238834)
- the compound promotes the reaction [RORA protein binds to FBXW11 gene] (PMID 28238834)
- the compound promotes the reaction [RORA protein binds to FBXW12 gene] (PMID 28238834)
- the compound promotes the reaction [RORA protein binds to FCAR gene] (PMID 28238834)
- the compound promotes the reaction [RORA protein binds to FCER1A gene] (PMID 28238834)
- the compound promotes the reaction [RORA protein binds to FCGR2A gene] (PMID 28238834)
- the compound promotes the reaction [RORA protein binds to FCGR3A gene] (PMID 28238834)
- the compound promotes the reaction [RORA protein binds to FCGR3B gene] (PMID 28238834)
- the compound promotes the reaction [RORA protein binds to FCHSD1 gene] (PMID 28238834)
- the compound promotes the reaction [RORA protein binds to FCHSD2 gene] (PMID 28238834)
- the compound promotes the reaction [RORA protein binds to FCN2 gene] (PMID 28238834)
- the compound promotes the reaction [RORA protein binds to FCRL1 gene] (PMID 28238834)
- the compound promotes the reaction [RORA protein binds to FCRL2 gene] (PMID 28238834)
- the compound promotes the reaction [RORA protein binds to FCRL3 gene] (PMID 28238834)
- the compound promotes the reaction [RORA protein binds to FCRLA gene] (PMID 28238834)
- the compound promotes the reaction [RORA protein binds to FCRLB gene] (PMID 28238834)
- the compound promotes the reaction [RORA protein binds to FDPS gene] (PMID 28238834)
- the compound promotes the reaction [RORA protein binds to FDX1 gene] (PMID 28238834)
- the compound promotes the reaction [RORA protein binds to FER1L4 gene] (PMID 28238834)
- the compound promotes the reaction [RORA protein binds to FERMT2 gene] (PMID 28238834)
- the compound promotes the reaction [RORA protein binds to FETUB gene] (PMID 28238834)
- the compound promotes the reaction [RORA protein binds to FFAR2 gene] (PMID 28238834)
- the compound promotes the reaction [RORA protein binds to FFAR4 gene] (PMID 28238834)
- the compound promotes the reaction [RORA protein binds to FGA gene] (PMID 28238834)
- the compound promotes the reaction [RORA protein binds to FGD2 gene] (PMID 28238834)
- the compound promotes the reaction [RORA protein binds to FGD5 gene] (PMID 28238834)
- the compound promotes the reaction [RORA protein binds to FGF1 gene] (PMID 28238834)
- the compound promotes the reaction [RORA protein binds to FGF10 gene] (PMID 28238834)
- the compound promotes the reaction [RORA protein binds to FGF11 gene] (PMID 28238834)
- the compound promotes the reaction [RORA protein binds to FGF13 gene] (PMID 28238834)
- the compound promotes the reaction [RORA protein binds to FGF16 gene] (PMID 28238834)
- the compound promotes the reaction [RORA protein binds to FGF3 gene] (PMID 28238834)
- the compound promotes the reaction [RORA protein binds to FGF5 gene] (PMID 28238834)
- the compound promotes the reaction [RORA protein binds to FGF6 gene] (PMID 28238834)
- the compound promotes the reaction [RORA protein binds to FGF8 gene] (PMID 28238834)
- the compound promotes the reaction [RORA protein binds to FGFBP1 gene] (PMID 28238834)
- the compound promotes the reaction [RORA protein binds to FGFBP2 gene] (PMID 28238834)
- the compound promotes the reaction [RORA protein binds to FGFR1 gene] (PMID 28238834)
- the compound promotes the reaction [RORA protein binds to FGFR2 gene] (PMID 28238834)
- the compound promotes the reaction [RORA protein binds to FGG gene] (PMID 28238834)
- the compound promotes the reaction [RORA protein binds to FGL2 gene] (PMID 28238834)
- the compound promotes the reaction [RORA protein binds to FHL1 gene] (PMID 28238834)
- the compound promotes the reaction [RORA protein binds to FHOD1 gene] (PMID 28238834)
- the compound promotes the reaction [RORA protein binds to FHOD3 gene] (PMID 28238834)
- the compound promotes the reaction [RORA protein binds to FIGLA gene] (PMID 28238834)
- the compound promotes the reaction [RORA protein binds to FIGN gene] (PMID 28238834)
- the compound promotes the reaction [RORA protein binds to FILIP1 gene] (PMID 28238834)
- the compound promotes the reaction [RORA protein binds to FIP1L1 gene] (PMID 28238834)
- the compound promotes the reaction [RORA protein binds to FKBP11 gene] (PMID 28238834)
- the compound promotes the reaction [RORA protein binds to FKBP14 gene] (PMID 28238834)
- the compound promotes the reaction [RORA protein binds to FKBP5 gene] (PMID 28238834)
- the compound promotes the reaction [RORA protein binds to FKBP7 gene] (PMID 28238834)
- the compound promotes the reaction [RORA protein binds to FKBP8 gene] (PMID 28238834)
- the compound promotes the reaction [RORA protein binds to FKRP gene] (PMID 28238834)
- the compound promotes the reaction [RORA protein binds to FKTN gene] (PMID 28238834)
- the compound promotes the reaction [RORA protein binds to FLACC1 gene] (PMID 28238834)
- the compound promotes the reaction [RORA protein binds to FLNA gene] (PMID 28238834)
- the compound promotes the reaction [RORA protein binds to FLOT2 gene] (PMID 28238834)
- the compound promotes the reaction [RORA protein binds to FLRT2 gene] (PMID 28238834)
- the compound promotes the reaction [RORA protein binds to FLRT3 gene] (PMID 28238834)
- the compound promotes the reaction [RORA protein binds to FLT1 gene] (PMID 28238834)
- the compound promotes the reaction [RORA protein binds to FLYWCH1 gene] (PMID 28238834)
- the compound promotes the reaction [RORA protein binds to FMC1 gene] (PMID 28238834)
- the compound promotes the reaction [RORA protein binds to FMN2 gene] (PMID 28238834)
- the compound promotes the reaction [RORA protein binds to FMNL2 gene] (PMID 28238834)
- the compound promotes the reaction [RORA protein binds to FMO1 gene] (PMID 28238834)
- the compound promotes the reaction [RORA protein binds to FMO2 gene] (PMID 28238834)
- the compound promotes the reaction [RORA protein binds to FMOD gene] (PMID 28238834)
- the compound promotes the reaction [RORA protein binds to FN1 gene] (PMID 28238834)
- the compound promotes the reaction [RORA protein binds to FNBP1L gene] (PMID 28238834)
- the compound promotes the reaction [RORA protein binds to FNDC1 gene] (PMID 28238834)
- the compound promotes the reaction [RORA protein binds to FNDC3A gene] (PMID 28238834)
- the compound promotes the reaction [RORA protein binds to FNDC3B gene] (PMID 28238834)
- the compound promotes the reaction [RORA protein binds to FNDC4 gene] (PMID 28238834)
- the compound promotes the reaction [RORA protein binds to FNDC5 gene] (PMID 28238834)
- the compound promotes the reaction [RORA protein binds to FNTB gene] (PMID 28238834)
- the compound promotes the reaction [RORA protein binds to FOLH1 gene] (PMID 28238834)
- the compound promotes the reaction [RORA protein binds to FOLR1 gene] (PMID 28238834)
- the compound promotes the reaction [RORA protein binds to FOLR3 gene] (PMID 28238834)
- the compound promotes the reaction [RORA protein binds to FOXA2 gene] (PMID 28238834)
- the compound promotes the reaction [RORA protein binds to FOXF2 gene] (PMID 28238834)
- the compound promotes the reaction [RORA protein binds to FOXG1B gene] (PMID 28238834)
- the compound promotes the reaction [RORA protein binds to FOXI1 gene] (PMID 28238834)
- the compound promotes the reaction [RORA protein binds to FOXM1 gene] (PMID 28238834)
- the compound promotes the reaction [RORA protein binds to FOXN1 gene] (PMID 28238834)
- the compound promotes the reaction [RORA protein binds to FOXN3 gene] (PMID 28238834)
- the compound promotes the reaction [RORA protein binds to FOXO3A gene] (PMID 28238834)
- the compound promotes the reaction [RORA protein binds to FOXP1 gene] (PMID 28238834)
- the compound promotes the reaction [RORA protein binds to FOXRED1 gene] (PMID 28238834)
- the compound promotes the reaction [RORA protein binds to FPR2 gene] (PMID 28238834)
- the compound promotes the reaction [RORA protein binds to FPR3 gene] (PMID 28238834)
- the compound promotes the reaction [RORA protein binds to FRAS1 gene] (PMID 28238834)
- the compound promotes the reaction [RORA protein binds to FRK gene] (PMID 28238834)
- the compound promotes the reaction [RORA protein binds to FRMD3 gene] (PMID 28238834)
- the compound promotes the reaction [RORA protein binds to FRMD4A gene] (PMID 28238834)
- the compound promotes the reaction [RORA protein binds to FRMD8 gene] (PMID 28238834)
- the compound promotes the reaction [RORA protein binds to FRMPD2 gene] (PMID 28238834)
- the compound promotes the reaction [RORA protein binds to FRMPD3 gene] (PMID 28238834)
- the compound promotes the reaction [RORA protein binds to FRMPD4 gene] (PMID 28238834)
- the compound promotes the reaction [RORA protein binds to FRS3 gene] (PMID 28238834)
- the compound promotes the reaction [RORA protein binds to FSCN3 gene] (PMID 28238834)
- the compound promotes the reaction [RORA protein binds to FSD1L gene] (PMID 28238834)
- the compound promotes the reaction [RORA protein binds to FSHB gene] (PMID 28238834)
- the compound promotes the reaction [RORA protein binds to FSHR gene] (PMID 28238834)
- the compound promotes the reaction [RORA protein binds to FSIP1 gene] (PMID 28238834)
- the compound promotes the reaction [RORA protein binds to FSTL1 gene] (PMID 28238834)
- the compound promotes the reaction [RORA protein binds to FTHL17 gene] (PMID 28238834)
- the compound promotes the reaction [RORA protein binds to FTMT gene] (PMID 28238834)
- the compound promotes the reaction [RORA protein binds to FTSJ3 gene] (PMID 28238834)
- the compound promotes the reaction [RORA protein binds to FUBP1 gene] (PMID 28238834)
- the compound promotes the reaction [RORA protein binds to FUBP3 gene] (PMID 28238834)
- the compound promotes the reaction [RORA protein binds to FUNDC2 gene] (PMID 28238834)
- the compound promotes the reaction [RORA protein binds to FUT2 gene] (PMID 28238834)
- the compound promotes the reaction [RORA protein binds to FUT9 gene] (PMID 28238834)
- the compound promotes the reaction [RORA protein binds to FXN gene] (PMID 28238834)
- the compound promotes the reaction [RORA protein binds to FXYD5 gene] (PMID 28238834)
- the compound promotes the reaction [RORA protein binds to FXYD6 gene] (PMID 28238834)
- the compound promotes the reaction [RORA protein binds to FYB1 gene] (PMID 28238834)
- the compound promotes the reaction [RORA protein binds to FYN gene] (PMID 28238834)
- the compound promotes the reaction [RORA protein binds to FZD4 gene] (PMID 28238834)
- the compound promotes the reaction [RORA protein binds to FZD7 gene] (PMID 28238834)
- the compound promotes the reaction [RORA protein binds to G3BP1 gene] (PMID 28238834)
- the compound promotes the reaction [RORA protein binds to G3BP2 gene] (PMID 28238834)
- the compound promotes the reaction [RORA protein binds to G6PC2 gene] (PMID 28238834)
- the compound promotes the reaction [RORA protein binds to GAB1 gene] (PMID 28238834)
- the compound promotes the reaction [RORA protein binds to GAB2 gene] (PMID 28238834)
- the compound promotes the reaction [RORA protein binds to GAB3 gene] (PMID 28238834)
- the compound promotes the reaction [RORA protein binds to GABARAPL2 gene] (PMID 28238834)

Compound: CGP 52608 (MeSH C092451)
